Automatic matches of the figure's words to Homo sapiens gene names (unchecked): CGAS, TBK1, IRF3

Caption: Signal transduction mechanism of cGAS–STING. The cytoplasmic dsDNA is sensed by cGAS, which is activated to form a dimer, assembling a higher‐order oligomer of cGAS:dsDNA (2n:2) with dsDNA. Subsequently, cGAS catalyzes GTP and ATP to generate 2′,3′‐cGAMP, which binds to STING in the endoplasmic reticulum (ER), inducing allosteric and rotation of STING to further form higher‐order oligomers. Oligomerized STING is transported from ER to Golgi by COPII and ERGIC vesicles to recruit multiple TBK1 molecules. Then, adjacent TBK1 molecules phosphorylate each other and cause phosphorylation of adjacent STING to form a platform for IRF3 recruitment. TBK1 binding to STING leads to the phosphorylation of IRF3, which then forms an IRF3 dimer and enters the nucleus to induce the transcription of IFN‐I. The binding of IFN‐I to its receptor further activates the JAK/STAT signaling pathway and induces the transcription of ISG. TBK1 also leads to the phosphorylation and degradation of IκB, and the released NFκB (p65/p50) enters the nucleus to induce the transcription of proinflammatory cytokines. In addition, dsDNA induces autophagosome formation and phosphorylation of p62 by activated TBK1 to promote its binding to STING and guide STING into autophagosomes for degradation. COPII, cytoplasmic coat protein complex II; ERGIC, ER‐Golgi intermediate compartment; IFN‐I, type I interferon; IκB, inhibitor of NF‐κB; IRF3, interferon regulatory factor 3; ISG, IFN‐stimulating gene; JAK/STAT, Janus kinase/signal transducer and activator of transcription; NF‐κB, nuclear factor kappa‐B; TBK1, TANK‐binding kinase 1
Paper: cGAS–STING, an important signaling pathway in diseases and their therapy. Qijie Li, et al. MedComm (2020). 2024 Apr;5(4). PMC10960729, F3
Pathway figure: Signal transduction mechanism of cGAS–STING
